Organism: Drosophila melanogaster

Ligands in cell-cell communication lists:
1. [this receptor]: listed by FlyPhoneDB2; other; high rank; annotation

Receptor: peb